MetaCyc pathway class: 8-Amino-7-oxononanoate Biosynthesis

ModelSEED biochemistry holds 18 reactions in this class.

Broader classes: Biotin Biosynthesis; Vitamin Biosynthesis; Cofactor, Prosthetic Group, Electron Carrier, and Vitamin Biosynthesis

Pathways whose reactions all fall in this class (3):
- 8-amino-7-oxononanoate biosynthesis I (15 reactions)
- 8-amino-7-oxononanoate biosynthesis II (2 reactions)
- 8-amino-7-oxononanoate biosynthesis III (2 reactions)